Pathway: L-arabinan degradation
Organism: Streptomyces avermitilis (strain ATCC 31267 / DSM 46492 / JCM 5070 / NBRC 14893 / NCIMB 12804 / NRRL 8165 / MA-4680)

Class: Glycan metabolism

Member: Extracellular exo-alpha-(1->5)-L-arabinofuranosidase, gene Araf43A (SAV_1043), UniProt Q82P90, EC 3.2.1.55
  Hydrolysis of terminal non-reducing alpha-L-arabinofuranoside residues in alpha-L-arabinosides. PMID:18665359
  Location: Secreted
  Evidence for the pathway: curator inference (PMID:18665359)
